Pathway figure: Metabolic profiling of miR858OX and MIM858 transgenic lines
Paper: MicroRNA858 Is a Potential Regulator of Phenylpropanoid Pathway and Plant Development. Deepika Sharma, et al. Plant Physiol. 2016 Jun;171(2):944-959. PMC4902582, F5

Caption: Metabolic profiling of miR858OX and MIM858 transgenic lines. The schematic diagram shows the phenylpropanoid pathway. Heat maps indicate log2-transformed values of the concentrations of metabolites in rosette tissue of wild-type (WT), miR858OX, and MIM858 transgenic plants (for values, see ). Liquid chromatography-tandem mass spectrometry analysis was performed with the methanolic extracts of dried rosette tissues. Arrows indicate the order of steps in the pathway; dashed arrows represent multiple enzymatic steps. The main enzymes are as follows: PAL, Phe ammonia lyase; C4H cinnamate 4-hydroxylase; 4CL, 4-coumaroyl-CoA ligase; CHS, chalcone synthase; CHI, chalcone isomerase; F3H, flavanone 3-hydroxylase; F3′H, flavonoid 3′ hydroxylase; FLS, flavonol synthase; DFR, dihydroflavonol 4-reductase; LDOX, leucoanthocyanidin dioxygenase; LAR, leucoanthocyanidin reductase; UGT78D1, flavonol 3-O-rhamnosyltransferase; UGT78D2, flavonoid 3-O-glucosyltransferase; 3GRT, flavonol-3-O-glucoside l-rhamnosyltransferase; HCT, p-hydroxycinnamoyl-CoA:quinate shikimate p-hydroxycinnamoyltransferase; C3H, p-coumaroyl ester 3-hydroxylase; COMT I, caffeic acid O-methyltransferase of class I; CAD, cinnamyl alcohol dehydrogenase; CCoAOMT, caffeoyl-CoA O-methyltransferase; CCR, cinnamoyl-CoA reductase; F5H, ferulic acid 5-hydroxylase. MYB transcription factors are shown in green and red (green for activation and red for inhibition). Likewise, the green arrow is for activation and the red arrow is for inhibition.
